Reactions of EC class 1.12.1 outside named pathways (BKMS-react)

- hydrogen dehydrogenase (EC 1.12.1.2): H2 = H+ + e-
   note: a part of multi-step reaction (see R05185, R00002+R00067+R00153+R02802+R04782); natural substrates
   ids: KEGG R00067; SABIO-RK 654; BRENDA BS373390